MNXR155032: (9Z,12Z)-hexadecadienoyl-l-carnitine:carnitine antiport (Cytosol to mitochondira)

Reaction: (9Z,12Z)-hexadecadienoyl-l-carnitine [side 1] + (R)-carnitine [side 2] = (9Z,12Z)-hexadecadienoyl-l-carnitine [side 2] + (R)-carnitine [side 1]
Mass and charge balanced. Transport between compartments.
Compounds:
- (9Z,12Z)-hexadecadienoyl-l-carnitine (MNXM1093128; biggM:hd912crn)
- (R)-carnitine (MNXM1105737; chebi:16347), C7H15NO3, charge 0, SMILES C[N+](C)(C)C[C@H](O)CC(=O)[O-]

The same reaction in each source database:
- BiGG CARN1629Z12Zt_m ((9Z,12Z)-hexadecadienoyl-l-carnitine:carnitine antiport (Cytosol to mitochondira)): L-Carnitine [cytosol] + (9Z,12Z)-hexadecadienoyl-l-carnitine [mitochondrion] = L-Carnitine [mitochondrion] + (9Z,12Z)-hexadecadienoyl-l-carnitine [cytosol]
